Squalamine
KEGG compound C16841

Properties:
  Formula: C34H65N3O5S
  Exact mass: 627.4645
  Mol weight: 627.96

Classification:
  Lipids > ST  Sterol lipids > ST05 Steroid conjugates > ST0505 Other Steroid conjugates

Cross-references:
  CAS: 148717-90-2
  PubChem: 96023365
  LIPIDMAPS: LMST05050024
  KNApSAcK: C00029041
  NIKKAJI: J791.550K
